Reaction: H2O2 + 2 p-Toluidine <-> 2 H2O + 2 4-Methylanilino radical (SABIO-RK)

Armoracia rusticana: peroxidase (EC 1.11.1.7). Source: Differential substrate behaviour of phenol and aniline derivatives during oxidation by horseradish peroxidase: kinetic evidence for a two-step mechanism (PMID 15158733).
  - H2O2 + p-Toluidine => H2O + 4-Methylanilino radical; rate law Ping Pong Uni-Uni Bi-Bi; pH 7; rate const. 5.2e+05 ± 3.1e+04 M^-1 s^-1, kcat 124 ± 9 s^-1, rate const. 5.25e+06 ± 3e+05 M^-1 s^-1, Km(H2O2) 7.29e-06 ± 8e-07 M, concentration(unknown compound) 5e-10 to 1e-08 M, rate const. 132 ± 14 s^-1, Km(p-Toluidine) 0.00024 ± 2e-05 M